One subsystem of iCN900, a genome-scale metabolic model of Clostridioides difficile 630: 10 reactions and 12 genes.

1. 2 aminoethylphosphonate pyruvate transaminase, EC 2.6.1.37
   2-Aminoethylphosphonate + Pyruvate → Phosphonoacetaldehyde + L-Alanine  (cytosol)
   Genes: phnXW [CD630_28490] and CD630_07400

2. P3PCL
   3-Phosphonopyruvate ⇌ Phosphonoacetaldehyde + CO2 + 2 H+  (cytosol)

3. Phosphonoacetaldehyde hydrolase, EC 3.11.1.1
   Phosphonoacetaldehyde + H2O → Acetaldehyde + Phosphate  (cytosol)
   Genes: phnXW [CD630_28490]

4. Acetaldehyde dehydrogenase (acetylating), EC 1.2.1.10
   Acetaldehyde + Coenzyme A + Nicotinamide adenine dinucleotide ⇌ Acetyl-CoA + H+ + Nicotinamide adenine dinucleotide - reduced  (cytosol)
   Genes: adhE [CD630_03340] or eutE [CD630_19170] or adhE1 [CD630_29660]

5. PHHL2
   Phosphonoacetaldehyde + H2O + H+ + Nicotinamide adenine dinucleotide → Nicotinamide adenine dinucleotide - reduced + Phosphonoacetate  (cytosol)
   Genes: aldH [CD630_22060]

6. PHHL
   H2O + Phosphonoacetate ⇌ Acetate + 3 H+ + Phosphate  (cytosol)
   Genes: CD630_36220

7. PPPM
   3 H+ + Phosphoenolpyruvate ⇌ 3-Phosphonopyruvate  (cytosol)

8. PHNO
   H2O + Nicotinamide adenine dinucleotide + Phosphonate ⇌ 3 H+ + Nicotinamide adenine dinucleotide - reduced + Phosphate  (cytosol)
   Genes: phnG [CD630_35380] or phnH [CD630_35370] or phnI [CD630_35360] or phnJ [CD630_35350]

9. Inorganic diphosphatase, EC 3.6.1.1
   H2O + Diphosphate ⇌ H+ + 2 Phosphate  (cytosol)
   Genes: ppaC [CD630_03330]

10. Inorganic triphosphatase, EC 3.6.1.25
   H2O + Inorganic triphosphate ⇌ H+ + Phosphate + Diphosphate  (cytosol)

Genes: phnXW, CD630_07400, adhE, eutE, adhE1, CD630_36220, phnG, phnH, phnI, phnJ, ppaC, aldH

Subsystem: Phosphonate and phosphate metabolism